Text mining of the figure suggests these Homo sapiens genes: ACSS2, RELB, TRIM27

Caption: The molecular mechanism by which crotonylation modification promotes the reversal of HIV latency. Sodium crotonate addition induces ACSS2 expression in cells, promoting histone crotonylation in the HIV LTR region and thereby enhancing HIV transcription. When targeted by IAPi, cIAP1 undergoes auto-ubiquitination and proteasomal degradation. The absence of cIAP1 allows NIK to accumulate and phosphorylate p100. Crotonylation enhances TRIM27 activity, promoting cleavage and release of the active p52 subunit, thereby activating the NF-κB pathway and amplifying viral gene transcription. Wogonin inhibits histone crotonylation by suppressing the expression of histone acetyltransferas
Paper: Post-Translational Modifications in HIV Infection: Novel Antiretroviral Strategies. Yidong Sun, et al. Cells. 2026 Feb;15(3). PMC12896968, F8
Pathway figure: Molecular mechanism by which crotonylation modification promotes the reversal of HIV latency
